Relations of Homo sapiens MIR3197 in Comparative Toxicogenomics Database, through Pathway Commons

MIR3197 is affected by amphotericin B [PMID 28534445]; decabromodiphenyl ether [PMID 34166751].